Candidate Homo sapiens genes, from OCR of the figure and alias matching: TLR4, TRPV4, CCL2, CXCL1

Caption: A. In the presence of a sub-threshold mechanical signal, as seen in normal lung, TRPV4 does not influence the LPS/TLR4 signal, which results in limiting the phagocytic response to LPS, thereby maintaining lung homeostasis. B. In the presence of an above threshold mechanical signal, as seen with lung stiffening during injury, TRPV4 influences the LPS/TLR4 signal. We have previously published that TRPV4 regulates the stiffness-dependent responses of increased macrophage phagocytosis, and cytokine secretion in response to LPS (). We now show a molecular switch from JNK activation to predominantly p38 activation, which results in abrogation of enhanced DUSP1 expression. DUSP1 regulates the MAPK molecular switch by deactivating JNK resulting in enhanced bacterial clearance, inhibiting pro-inflammatory cytokine secretion, and thereby ameliorating lung injury/ARDS. This defines a novel molecular mechanism linking inflammation-induced changes in the mechanical properties of the extracellular matrix with innate immunity.
Paper: TRPV4 Protects the Lung from Bacterial Pneumonia via MAPK Molecular Pathway Switching. Rachel G. Scheraga, et al. J Immunol. ;204(5):1310-1321. PMC7033031, Figure 9:
Pathway figure: TRPV4 Protects the Lung from Bacterial Pneumonia via MAPK Molecular Pathway Switching
